# nac regulon

Organism: Escherichia coli K-12 MG1655
Source: CoryneRegNet 7

Activated targets (9):
Operon starting at b1440
  - ydcS (b1440), putative ABC transporter periplasmic binding protein/polyhydroxybutyrate synthase: site ATAAATTTTCTCAGG, experimental (RegulonDB)
  - patD (b1444), gamma-aminobutyraldehyde dehydrogenase: experimental (RegulonDB)
  - ydcU (b1442), putative ABC transporter membrane subunit YdcU: experimental (RegulonDB)
  - ydcT (b1441), putative ABC transporter ATP-binding protein YdcT: experimental (RegulonDB)
  - ydcV (b1443), putative ABC transporter membrane subunit YdcV: experimental (RegulonDB)
Operon starting at b0336
  - codB (b0336), cytosine transporter: site ATATAAAAAATATAT, experimental (RegulonDB)
  - codA (b0337), cytosine/isoguanine deaminase: experimental (RegulonDB)
- feaR (b1384), DNA-binding transcriptional activator FeaR: site AATAAACGAAGCTAA, experimental (RegulonDB)
- nupC (b2393), nucleoside:H(+) symporter NupC: experimental (RegulonDB)

Repressed targets (7):
Operon starting at b3212
  - gltF (b3214), periplasmic protein GltF: experimental (RegulonDB)
  - gltB (b3212), glutamate synthase subunit GltB: experimental (RegulonDB)
  - gltD (b3213), glutamate synthase subunit GltD: experimental (RegulonDB)
- serA (b2913), phosphoglycerate dehydrogenase: site ATATTGCGGCAATAT and ATCAAAAAATAATAT, experimental (RegulonDB)
- gdhA (b1761), glutamate dehydrogenase: site AAACAACATAAGCAC and TATTAATATATAAGG and TTATGAGATTACTCT and CCGTCACATTCTTGA, experimental (RegulonDB)
- nac (b1988), DNA-binding transcriptional dual regulator Nac: site ATAAGAGATTATGAT, experimental (RegulonDB)
Operon starting at b3743
  - asnC (b3743), DNA-binding transcriptional dual regulator AsnC: site ATGATTATTGCATGT and TTTCTTATGCGGATT and CATTCTATTTTAGCC, experimental (RegulonDB)

Regulator gene: b1988, DNA-binding transcriptional dual regulator Nac
